IER3: innate immunity interactions
Curated in InnateDB. Organism: Homo sapiens.

- APP interacts with IER3 (physical association). protein array, PMID 21832049
- MAPK1 interacts with IER3 (physical association). pull down, megakaryocytic leukemia cell line, PMID 12356731
- MAPK3 interacts with IER3 (physical association). anti bait coimmunoprecipitation, kidney cell line, PMID 12356731; pull down, megakaryocytic leukemia cell line, PMID 12356731; affinity chromatography technology, PMID 12356731